Signal Transduction in Fibroblasts (SBML model, repository soli/trap-spaces-as-siphons) (part 1 of 4)

Publication: PMID 18250321

This model represents a set of generic, commonly expressed receptor signaling pathways, including EGFR, G-protein-coupled receptor (alpha i, alpha q, alpha 12/13, and alpha s ligands), integrin, and stress pathways.

Compartments: extracellular; cytosol

Species
- alpha_iL: symbol S_4; in extracellular; fixed
- alpha_1213L: symbol S_13; in extracellular; fixed
- ExtPump: symbol S_14; in extracellular; fixed
- alpha_sL: symbol S_54; in extracellular; fixed
- IL1_TNF: symbol S_63; in extracellular; fixed
- EGF: symbol S_75; in extracellular; fixed. Epidermal growth factor UniProt ID: P01133 Gene Name: EGF Gene ID: 1950
- ECM: symbol S_108; in extracellular; fixed. Extracellular matrix protein 1 [Homo sapiens (human)]
- Stress: symbol S_131; in extracellular; fixed
- alpha_qL: symbol S_135; in extracellular; fixed
- PLC_B: symbol S_1; in cytosol; initial 0; levels 0-1. Uniprot ID: Q9NQ66
- Mekk1: symbol S_2; in cytosol; initial 0; levels 0-1. Mitogen-activated protein kinase kinase kinase 1 UniProt ID: Q13233
- Ca: symbol S_3; in cytosol; initial 0; levels 0-1. Calcium Ion PubChem ID:
- GRK: symbol S_5; in cytosol; initial 0; levels 0-1. G protein-coupled receptor kinase (unspecified)
- Raf_Rest: symbol S_6; in cytosol; initial 0; levels 0-1
- Mekk3: symbol S_7; in cytosol; initial 0; levels 0-1. Mitogen-activated protein kinase kinase kinase 3 [Homo sapiens(human)]
- Gai: symbol S_8; in cytosol; initial 0; levels 0-1. Guanine nucleotide binding protein (G protein) alpha
- Crk: symbol S_9; in cytosol; initial 0; levels 0-1. v-crk sarcoma virus CT10 oncogene homolog Uniprot ID: P07333 Gene Name: CRK
- GCK: symbol S_10; in cytosol; initial 0; levels 0-1
- IL1_TNFR: symbol S_11; in cytosol; initial 0; levels 0-1
- Tiam: symbol S_12; in cytosol; initial 0; levels 0-1. Uniprot ID: Q13009
- CaMK: symbol S_15; in cytosol; initial 0; levels 0-1. Uniprot ID: Q16566
- Integrins: symbol S_16; in cytosol; initial 0; levels 0-1. Integrin, alpha 5(fibronectin re
- p115RhoGEF: symbol S_17; in cytosol; initial 0; levels 0-1
- MLK3: symbol S_18; in cytosol; initial 0; levels 0-1. Mitogen-activated protein kinase kinase kinase 11 UniProt ID: Q16584
- RalGDS: symbol S_19; in cytosol; initial 0; levels 0-1
- Ga_1213: symbol S_20; in cytosol; initial 0; levels 0-1
- alpha_qR: symbol S_21; in cytosol; initial 0; levels 0-1
- AC: symbol S_22; in cytosol; initial 0; levels 0-1. adenylate cyclase
- alpha_iR: symbol S_23; in cytosol; initial 0; levels 0-1
- PLA2: symbol S_24; in cytosol; initial 0; levels 0-1
- Src: symbol S_25; in cytosol; initial 0; levels 0-1. v-src avian sarcoma (Schmidt-Ruppin A-2) viral oncogene homolog [Homo sapiens(human)]
- Cdc42: symbol S_26; in cytosol; initial 0; levels 0-1. Cell division cycle 42 [Homo sapiens (human)]
- Rac: symbol S_27; in cytosol; initial 0; levels 0-1. Uniprot ID: P15153 Uniprot ID: P31749 Uniprot ID: P60763
- ARF: symbol S_28; in cytosol; initial 0; levels 0-1. ADP ribosylation factor family of GTP-binding proteins
- AA: symbol S_29; in cytosol; initial 0; levels 0-1. AA is activated by PLA2 [1], Lewis, [5], Akiba, [7], Cummings, [2].
- Ral: symbol S_30; in cytosol; initial 0; levels 0-1
- CaMKK: symbol S_31; in cytosol; initial 0; levels 0-1
- Gbg_q: symbol S_32; in cytosol; initial 0; levels 0-1
- Sek1: symbol S_33; in cytosol; initial 0; levels 0-1. Also known as MKK4 or MAP2K4. Uniprot ID: P45985
- ILK: symbol S_34; in cytosol; initial 0; levels 0-1
- Palpha_sR: symbol S_35; in cytosol; initial 0; levels 0-1
- RKIP: symbol S_36; in cytosol; initial 0; levels 0-1
- RhoK: symbol S_37; in cytosol; initial 0; levels 0-1
- Gbg_1213: symbol S_38; in cytosol; initial 0; levels 0-1
- PI4K: symbol S_39; in cytosol; initial 0; levels 0-1
- TAK1: symbol S_40; in cytosol; initial 0; levels 0-1. MAP3K7 = mitogen-activated protein kinase kinase kinase 7 UniProt ID: O43318 Gene Name: MAP3K7
- TAO_12: symbol S_41; in cytosol; initial 0; levels 0-1
- p120RasGAP: symbol S_42; in cytosol; initial 0; levels 0-1
- Mekk4: symbol S_43; in cytosol; initial 0; levels 0-1. Mitogen-activated protein kinase kinase kinase 4 Uniprot ID: Q9Y6R4 Gene Name: MAP3K4
- PIP2_34: symbol S_44; in cytosol; initial 0; levels 0-1. Phosphatidylinositol (3,4)-biphosphate.
- Akt: symbol S_45; in cytosol; initial 0; levels 0-1. v-akt murine thymoma viral oncogene homolog 1 [Homo sap
- Shc: symbol S_46; in cytosol; initial 0; levels 0-1. Src homology 2 domain containing transforming protein 1 UniProt ID:P29353 Gene Name: SHC1 Gene ID: 6464
- B_Arrestin: symbol S_47; in cytosol; initial 0; levels 0-1. Beta-adrenergic receptor kinase 1 UniProt ID: P25098
- Rap1: symbol S_48; in cytosol; initial 0; levels 0-1. Uniprot ID: P18613
- PAK: symbol S_49; in cytosol; initial 0; levels 0-1. Uniprot ID: Q13177 Uniprot ID: Q13153
- Rho: symbol S_50; in cytosol; initial 0; levels 0-1
- Gbg_s: symbol S_51; in cytosol; initial 0; levels 0-1
- RalBP1: symbol S_52; in cytosol; initial 0; levels 0-1
- MLCK: symbol S_53; in cytosol; initial 0; levels 0-1
- MLK1: symbol S_55; in cytosol; initial 0; levels 0-1
- PI3K: symbol S_56; in cytosol; initial 0; levels 0-1. phosphoinositide-3-kinase catalytic, alpha polypeptide (PIK3CA) UniProt Accession ID: P42336 catalytic, beta polypeptide (PIK3CB) UniProt Accessio
- SAPK: symbol S_57; in cytosol; initial 0; levels 0-1. Uniprot ID: Q15759 Uniprot ID: P45983
- Gab1: symbol S_58; in cytosol; initial 0; levels 0-1. GRB2-associated binding protein 1 UniProt ID: Q13480
- Palpha_qR: symbol S_59; in cytosol; initial 0; levels 0-1
- Mekk2: symbol S_60; in cytosol; initial 0; levels 0-1
- PIP_4: symbol S_61; in cytosol; initial 0; levels 0-1
- Erk: symbol S_62; in cytosol; initial 0; levels 0-1. mitogen-activated protein kinase Mitogen-activated protein kinase 1 UniProt ID: P28482
- PTP1b: symbol S_64; in cytosol; initial 0; levels 0-1
- Talin: symbol S_65; in cytosol; initial 0; levels 0-1. Uniprot ID: Q9Y490
- SHP2: symbol S_66; in cytosol; initial 0; levels 0-1. Tyrosine-protein phosphatase non-receptor type 11 UniProt ID: Q06124 Gene Name: PTPN11
- RGS: symbol S_67; in cytosol; initial 0; levels 0-1
- p38: symbol S_68; in cytosol; initial 0; levels 0-1. Mitogen-activated protein kinase 14 UniProt ID: Q16539
- cAMP: symbol S_69; in cytosol; initial 0; levels 0-1. Cyclic AMP Uniprot ID: P49913
- IP3R1: symbol S_70; in cytosol; initial 0; levels 0-1. Uniprot ID: Q14643
- Gaq: symbol S_71; in cytosol; initial 0; levels 0-1. Uniprot ID: P50148
- Palpha_iR: symbol S_72; in cytosol; initial 0; levels 0-1
- DOCK180: symbol S_73; in cytosol; initial 0; levels 0-1. Dedicator of cytokinesis 1 [Homo sapiens(human)] U
- AND_34: symbol S_74; in cytosol; initial 0; levels 0-1
- p190RhoGAP: symbol S_76; in cytosol; initial 0; levels 0-1
- MLK2: symbol S_77; in cytosol; initial 0; levels 0-1
- Cbp: symbol S_78; in cytosol; initial 0; levels 0-1. membrane-anchored scaffold protein for Csk
- DAG: symbol S_79; in cytosol; initial 0; levels 0-1. Diacylglycerol PubChem ID: 6026790
- Trx: symbol S_80; in cytosol; initial 0; levels 0-1
- Grb2: symbol S_81; in cytosol; initial 0; levels 0-1. Growth factor receptor-bound protein 2 Uniprot Accession ID: Q60631
- IP3: symbol S_82; in cytosol; initial 0; levels 0-1. There are three forms of IP3: Inositol-trisphosphate 3-kinase A, UniProt ID: P23677 (activated by calmodulin [3]). Inositol-trisphosphate 3-kinase B,
- Raf: symbol S_83; in cytosol; initial 0; levels 0-1. Zinc fingers and homeoboxes 2 [Homosapiens (human)] Uniprot ID: P04049
- PLD: symbol S_84; in cytosol; initial 0; levels 0-1. Uniprot ID: Q13393 Uniprot ID: O14939 Uniprot ID: Q8N7P1 Uniprot ID: Q8IV08
- Vinc: symbol S_85; in cytosol; initial 0; levels 0-1. Vinculin
- Actin: symbol S_86; in cytosol; initial 0; levels 0-1. Actin (Homo sapiens) Uniprot ID: P60709 Gene Name: ACTB Gene ID: 60
- PKC: symbol S_87; in cytosol; initial 0; levels 0-1. The protein kinase c family consists of 15 isozymes in humans [49]. Protein Kinase C alpha Uniprot ID: P17252 Gene Name: PRKCA Gene ID:5578
- PTPa: symbol S_88; in cytosol; initial 0; levels 0-1
- Graf: symbol S_89; in cytosol; initial 0; levels 0-1
- WASP: symbol S_90; in cytosol; initial 0; levels 0-1. Uniprot ID: P42768
- Tpl2: symbol S_91; in cytosol; initial 0; levels 0-1. Mitogen-activated protein kinase kinase kinase 8 [Homo sapiens (human)] UniProt Accession ID: P41279
- CaM: symbol S_92; in cytosol; initial 0; levels 0-1. Calmodulin calcium-binding messenger protein Uniprot ID: P62158
- Ras: symbol S_93; in cytosol; initial 0; levels 0-1. Ras-like Protein UniProt Accession ID: P0CQ42
- PP2A: symbol S_94; in cytosol; initial 0; levels 0-1. PP2A consists of a common heterodimeric core enzyme, composed of a 36 kDa catalytic subunit (subunit C) and a 65 kDa constant regulatory subunit (PR65 or subunit A), that associates with a variety of regulatory subunits [10]. Proteins that associate with the core dimer include three families of regulatory subunits B (the R2/B/PR55/B55, R3/B''/PR72/PR130/PR59 and R5/B'/B56 families), the 48 kDa variable regulatory